Organism: Homo sapiens
Modification: dephosphorylation

Substrates and sites (the sources may list a subunit or partner of the modifying enzyme):
- AKT1: Thr308 [HPRD, SIGNOR; PMID 12637511, 15367694, 18042541, 18160256]; Thr450 [SIGNOR; PMID 11839802]; Ser473 [HPRD, SIGNOR; PMID 12637511, 15367694, 18160256]
- AKT2: Thr309 [SIGNOR; PMID 15367694, 18160256]; Ser474 [SIGNOR; PMID 15367694, 18160256]
- AKT3: Thr305 [DEPOD, SIGNOR; PMID 18160256, 15367694]; Ser472 [DEPOD, SIGNOR; PMID 18160256, 15367694]
- AR: Ser83 [SIGNOR; PMID 27858941]
- ATM: Ser1981 [DEPOD, SIGNOR; PMID 15510216]
- BCL2: Ser87 [DEPOD, SIGNOR; PMID 15225643, 9852076]
- CARD11: Ser644 [DEPOD, SIGNOR; PMID 21157432]
- CASP3: Ser150 [DEPOD; PMID 15569672]
- CDK2: Thr160 [DEPOD; PMID 7569954]
- CHEK1: Ser317 [DEPOD, SIGNOR; PMID 17015476]; Ser345 [DEPOD, SIGNOR; PMID 17015476]
- CHEK2: Thr68 [DEPOD, SIGNOR; PMID 15380617, 16596250]
- CILK1: Thr157 [SIGNOR; PMID 15988018]; Tyr159 [SIGNOR; PMID 15988018]
- DCK: Ser74 [SIGNOR; PMID 24462681]
- DDHD1: Ser711 [SIGNOR; PMID 11328814]; Ser727 [SIGNOR; PMID 11328814]
- EEF2: Thr57 [SIGNOR; PMID 8386634]; Thr59 [SIGNOR; PMID 8386634]
- EIF4E: Ser209 [SIGNOR; PMID 20927323]
- ELF1: Thr231 [DEPOD, SIGNOR; PMID 18714041]
- FOXO3: Thr32 [SIGNOR; PMID 20110348]; Ser253 [SIGNOR; PMID 20110348]
- GAD1: Thr91 [DEPOD; PMID 15147202]
- GSK3B: Ser9 [SIGNOR; PMID 20080667]
- H2AX: Ser140 [DEPOD; PMID 16310392]
- H3C3: Ser11 [DEPOD; PMID 15880462]
- HDAC2: Ser394 [SIGNOR; PMID 30050113]
- HDAC4: Ser298 [SIGNOR; PMID 18045992]
- HDAC7: Ser155 [DEPOD, SIGNOR; PMID 18339811]; Ser181 [DEPOD, SIGNOR; PMID 18339811]; Ser321 [DEPOD; PMID 18339811]; Ser358 [SIGNOR; PMID 18339811]; Ser449 [DEPOD; PMID 18339811]; Ser486 [SIGNOR; PMID 18339811]
- IL6ST: Ser782 [DEPOD; PMID 15786731]
- ITGB1: Thr788 [DEPOD; PMID 10896784, 14660602]; Thr789 [DEPOD; PMID 10896784, 14660602]
- KRT8: Ser432 [DEPOD, SIGNOR; PMID 16554440]
- MAP3K3: Thr516 [SIGNOR; PMID 20448038]; Ser520 [SIGNOR; PMID 20448038]; Ser526 [SIGNOR; PMID 20448038]
- MAP3K5: Ser966 [SIGNOR; PMID 27858941]
- MAP3K7: Thr187 [DEPOD, SIGNOR; PMID 17079228]
- MAPK1: Thr185 [SIGNOR; PMID 12840032, 16456541, 7780739]
- MAPK14: Thr180 [DEPOD; PMID 12297294, 12548554]
- MAPK15: Thr175 [SIGNOR; PMID 16336213]
- MAPK3: Thr202 [SIGNOR; PMID 16456541]
- MAPT: Ser144 [HPRD; PMID 12435421, 1330687]; Ser198 [DEPOD; PMID 10464280, 12435421, 1330687, 16262633, 8982166]; Ser199 [DEPOD; PMID 10464280, 12435421, 1330687, 16262633, 8982166]; Ser202 [DEPOD, HPRD; PMID 10464280, 12435421, 1330687, 16262633, 8982166]; Thr205 [DEPOD; PMID 10464280, 12435421, 1330687, 16262633, 8982166]; Thr212 [DEPOD; PMID 10464280, 12435421, 1330687, 16262633, 8982166]; Ser214 [DEPOD; PMID 10464280, 12435421, 1330687, 16262633, 8982166]; Ser235 [DEPOD; PMID 10464280, 12435421, 1330687, 16262633, 8982166]; Ser262 [DEPOD; PMID 10464280, 12435421, 1330687, 16262633, 8982166]; Ser396 [DEPOD; PMID 10464280, 12435421, 1330687, 16262633, 8982166]; Ser404 [DEPOD; PMID 10464280, 12435421, 1330687, 16262633, 8982166]; Ser409 [DEPOD; PMID 10464280, 12435421, 1330687, 16262633, 8982166]; Ser519 [HPRD; PMID 12435421, 1330687]
- MASTL: Thr194 [SIGNOR; PMID 24391510]
- MDM2: Thr216 [SIGNOR; PMID 11983168]
- MKNK1: Thr250 [SIGNOR; PMID 20927323]; Thr255 [SIGNOR; PMID 20927323]
- PACS1: Ser278 [DEPOD; PMID 14633983]
- PAK1: Ser57 [SIGNOR; PMID 18586681]; Ser199 [SIGNOR; PMID 18586681]; Thr423 [SIGNOR; PMID 18586681]
- PPME1: Ser15 [SIGNOR; PMID 24841198]
- PPP1R1A: Ser67 [SIGNOR; PMID 11278334]
- PREX2: Ser1107 [SIGNOR; PMID 26438819]
- PRKCB: Thr500 [SIGNOR; PMID 8749392]; Thr641 [SIGNOR; PMID 8749392]; Ser660 [SIGNOR; PMID 15880462]
- PRKCD: Thr507 [DEPOD, HPRD, SIGNOR; PMID 11959144]; Ser645 [DEPOD, HPRD, SIGNOR; PMID 11959144]; Ser664 [DEPOD, HPRD, SIGNOR; PMID 11959144]
- PTTG1: Ser31 [SIGNOR; PMID 24781523]; Thr66 [SIGNOR; PMID 24781523]; Ser87 [SIGNOR; PMID 24781523]; Ser89 [SIGNOR; PMID 24781523]
- RACGAP1: Ser387 [DEPOD, SIGNOR; PMID 18201571]; Thr588 [DEPOD, SIGNOR; PMID 18201571]
- RAF1: Ser259 [SIGNOR; PMID 16239230]
- RELA: Ser536 [DEPOD; PMID 17188031]
- SNCA: Ser129 [DEPOD, SIGNOR; PMID 21562258]
- SP1: Ser59 [SIGNOR; PMID 24382322]
- SPHK1: Ser225 [DEPOD; PMID 18852266]
- SRC: Ser12 [SIGNOR; PMID 18069897]
- STK3: Thr180 [DEPOD, SIGNOR; PMID 21199877, 23431053]
- STK4: Thr183 [DEPOD, SIGNOR; PMID 21199877, 23431053]
- TFCP2: Ser291 [SIGNOR; PMID 20682773]; Ser309 [SIGNOR; PMID 20682773]
- TFEB: Ser109 [SIGNOR; PMID 29945972]; Ser114 [SIGNOR; PMID 29945972]; Ser122 [SIGNOR; PMID 29945972]; Ser211 [SIGNOR; PMID 29945972]
- TNNI3: Ser23 [SIGNOR; PMID 15769444]; Ser24 [SIGNOR; PMID 15769444]
- TP53: Ser37 [DEPOD, SIGNOR; PMID 14712210, 17245430, 1848668]; Ser46 [DEPOD; PMID 14712210, 17245430, 1848668]; Thr55 [DEPOD, SIGNOR; PMID 14712210, 17245430, 1848668]
- TRAF2: Thr117 [SIGNOR; PMID 17188031]
- TRPM8: Ser9 [SIGNOR; PMID 20110357]; Thr17 [SIGNOR; PMID 20110357]

Enzyme: PPP2CA
Protein name: Serine/threonine-protein phosphatase 2A catalytic subunit alpha isoform